DNA-directed-RNA-polymerases (cpd26910) in ModelSEED biochemistry

Synonyms: [a DNA-directed RNA-polymerase]

MetaCyc DNA-directed-RNA-polymerases

Consumed in:
- ATP + DNA-directed-RNA-polymerases <=> ADP + Phospho-DNA-directed-RNA-polymerases (rxn20791, EC 2.7.11.23)
- ATP + DNA-directed-RNA-polymerases <=> ADP (rxn42932, EC 2.7.11.23)